Schematic diagram depicting the anti-tumor effects of leflunomide on human bladder cancer cells
Leflunomide Inhibits Proliferation and Induces Apoptosis via Suppressing Autophagy and PI3K/Akt Signaling Pathway in Human Bladder Cancer Cells. Li Cheng, et al. Drug Des Devel Ther. 2020;14:1897-1908. PMC7244359, F8

Schematic diagram depicting the anti-tumor effects of leflunomide on human bladder cancer cells. Leflunomide inhibited the cell proliferation of bladder cancer cells by the suppression of the PI3K/Akt signaling pathway and induction of cell apoptosis and cell cycle arrest. In addition, the blockade of autophagy was observed, and autophagy inhibition enhanced leflunomide-mediating anti-tumor effects.Abbreviations: LEF, leflunomide; BCa, bladder cancer; CQ, chloroquine.

Possible Homo sapiens genes, matched automatically to the figure's text: RPS6KB1, RPS6KB2, AKT2, AKT3, AKT1, PARP1, PARP2, PARP3, TIPARP, PARP6, PARP8, PARP10, PARP15, PARP4, TNKS, PARP14, PARP16, PARP11, PARP12, TNKS2, PARP9
